# ZNF264
Organism: Homo sapiens
Identifier: O43296
Protein name: Zinc finger protein 264

Regulation collected from pathway and interaction resources:
ATM (Serine-protein kinase ATM) acts on ZNF264 [SPIKE; PMID 17525332]
hsa-miR-1-3p targets the mRNA of ZNF264 [miRecords; PMID 15685193]
Binding partners, no direction known: CEP70 [HuRI, IntAct; PMID 32296183]; TRIM41 [HINT, HuRI, IntAct; PMID 33961781, 32296183]

Intercellular roles and location: intracellular